SBML model, repository sybila/biodivine-boolean-models: Regan2022 - Mechanosensitive EMT model with autocrine TGFbeta signaling (part 3 of 3)

Publication: PMID 36968076

This model is an expansion of the Regan2022 - Mechanosensitive EMT model (MODEL2208050001); it includes a TGFβ signaling module and autocrine signaling in mesenchymal cells. The expanded 150-node (630 link) modular model undergoes EMT triggered by biomechanical and growth signaling crosstalk, or by TGFβ. As its predecessor, this model also reproduces the ability of the core EMT transcriptional network to maintain distinct epithelial, hybrid E/M and mesenchymal states, as well as EMT driven by mitogens such as EGF on stiff ECM. We also reproduce the observed lack of stepwise MET, in that our model's dynamics does not pass through the hybrid E/M state during MET. We show that in the absence of strong autocrine signals such as TGFβ (not included in this version), cells cannot maintain their mesenchymal state in the absence of mitogens, on softer matrices, or at high cell density. In contrast, potent autocrine signaling can stabilize the mesenchymal state in all but very dense monolayers on soft ECM. This expanded model also reproduces the inhibitory effects of TGFβ on proliferation and anoikis resistance in mesenchymal cells, as well as its ability to trigger apoptosis on soft ECM vs. EMT on stiff matrices. The model offers several experimentally testable predictions related to the effect of neighbors on partial vs. full EMT, the tug of war between mitosis and the maintenance of migratory hybrid E/M states, as well as cell cycle defects in dynamic, heterogeneous populations of epithelial, hybrid E/M and mesenchymal cells.

- Wee1: level 1 if Plk1 = 0 and CyclinB = 0 and Replication = 0 and CHK1 = 1 and Casp3 = 0 or Plk1 = 0 and CyclinB = 0 and Replication = 1 and Casp3 = 0 or Plk1 = 0 and CyclinB = 1 and Cdk1 = 0 and Replication = 0 and CHK1 = 1 and Casp3 = 0 or Plk1 = 0 and CyclinB = 1 and Cdk1 = 0 and Replication = 1 and Casp3 = 0 or Plk1 = 1 and CyclinA = 0 and CyclinB = 0 and Replication = 0 and CHK1 = 1 and Casp3 = 0 or Plk1 = 1 and CyclinA = 0 and CyclinB = 0 and Replication = 1 and Casp3 = 0 or Plk1 = 1 and CyclinA = 0 and CyclinB = 1 and Cdk1 = 0 and Replication = 0 and CHK1 = 1 and Casp3 = 0 or Plk1 = 1 and CyclinA = 0 and CyclinB = 1 and Cdk1 = 0 and Replication = 1 and Casp3 = 0 or Plk1 = 1 and CyclinA = 1 and CyclinB = 0 and Cdk1 = 0 and Replication = 0 and CHK1 = 1 and Casp3 = 0 or Plk1 = 1 and CyclinA = 1 and CyclinB = 0 and Cdk1 = 0 and Replication = 1 and Casp3 = 0 or Plk1 = 1 and CyclinA = 1 and CyclinB = 0 and Cdk1 = 1 and CHK1 = 1 and Casp3 = 0 or Plk1 = 1 and CyclinA = 1 and CyclinB = 1 and Cdk1 = 0 and Replication = 0 and CHK1 = 1 and Casp3 = 0 or Plk1 = 1 and CyclinA = 1 and CyclinB = 1 and Cdk1 = 0 and Replication = 1 and Casp3 = 0; otherwise 0
   inputs: Plk1 (inhibits), CyclinA (inhibits), CyclinB (inhibits), Cdk1 (inhibits), Replication (activates), CHK1 (activates), Casp3 (inhibits)
- Cdc25B: level 1 if FoxM1 = 1 and f4N_DNA = 1; otherwise 0
   inputs: FoxM1 (activates), f4N_DNA (activates)
- Plk1: level 1 if FoxM1 = 0 and Cdc25A = 0 and CyclinB = 1 and Cdk1 = 1 and Cdh1 = 0 and Plk1_H = 1 or FoxM1 = 0 and Cdc25A = 1 and Wee1 = 0 and CyclinA = 0 and CyclinB = 1 and Cdk1 = 1 and Cdh1 = 0 and Plk1_H = 1 or FoxM1 = 0 and Cdc25A = 1 and Wee1 = 0 and CyclinA = 1 and Cdh1 = 0 and Plk1_H = 1 or FoxM1 = 0 and Cdc25A = 1 and Wee1 = 1 and CyclinB = 1 and Cdk1 = 1 and Cdh1 = 0 and Plk1_H = 1 or FoxM1 = 1 and Cdc25A = 0 and CyclinB = 1 and Cdk1 = 1 and Cdh1 = 0 or FoxM1 = 1 and Cdc25A = 1 and Wee1 = 0 and CyclinA = 0 and CyclinB = 1 and Cdk1 = 1 and Cdh1 = 0 or FoxM1 = 1 and Cdc25A = 1 and Wee1 = 0 and CyclinA = 1 and Cdh1 = 0 or FoxM1 = 1 and Cdc25A = 1 and Wee1 = 1 and CyclinB = 1 and Cdk1 = 1 and Cdh1 = 0; otherwise 0
   inputs: FoxM1 (activates), Cdc25A (activates), Wee1 (inhibits), CyclinA (activates), CyclinB (activates), Cdk1 (activates), Cdh1 (inhibits), Plk1_H (activates)
- CyclinA: level 1 if CyclinA_mRNA = 1 and Emi1 = 0 and Cdc25A = 0 and CyclinA = 1 and UbcH10 = 0 and pAPC = 0 and Cdh1 = 0 or CyclinA_mRNA = 1 and Emi1 = 0 and Cdc25A = 1 and pAPC = 0 and Cdh1 = 0 or CyclinA_mRNA = 1 and Emi1 = 1 and Cdc25A = 0 and CyclinA = 1 and UbcH10 = 0 and pAPC = 0 or CyclinA_mRNA = 1 and Emi1 = 1 and Cdc25A = 0 and CyclinA = 1 and UbcH10 = 1 and pAPC = 0 and Cdh1 = 0 or CyclinA_mRNA = 1 and Emi1 = 1 and Cdc25A = 1 and pAPC = 0; otherwise 0
   inputs: CyclinA_mRNA (activates), Emi1 (activates), Cdc25A (activates), CyclinA (activates), UbcH10 (inhibits), pAPC (inhibits), Cdh1 (inhibits)
- Cdc25C: level 1 if Cdc25B = 0 and Plk1 = 1 and CyclinB = 1 and Cdk1 = 1 and f4N_DNA = 1 or Cdc25B = 1 and Plk1 = 1 and CyclinB = 0 and CHK1 = 0 and f4N_DNA = 1 or Cdc25B = 1 and Plk1 = 1 and CyclinB = 1 and Cdk1 = 0 and CHK1 = 0 and f4N_DNA = 1 or Cdc25B = 1 and Plk1 = 1 and CyclinB = 1 and Cdk1 = 1 and f4N_DNA = 1; otherwise 0
   inputs: Cdc25B (activates), Plk1 (activates), CyclinB (activates), Cdk1 (activates), CHK1 (inhibits), f4N_DNA (activates)
- CyclinB: level 1 if FoxO3 = 0 and FoxM1 = 1 and pAPC = 0 and Cdh1 = 0 or FoxO3 = 0 and FoxM1 = 1 and pAPC = 1 and Cdc20 = 0 and Cdh1 = 0 or FoxO3 = 1 and FoxM1 = 0 and CyclinB = 1 and pAPC = 0 and Cdh1 = 0 or FoxO3 = 1 and FoxM1 = 0 and CyclinB = 1 and pAPC = 1 and Cdc20 = 0 and Cdh1 = 0 or FoxO3 = 1 and FoxM1 = 1 and pAPC = 0 and Cdh1 = 0 or FoxO3 = 1 and FoxM1 = 1 and pAPC = 1 and Cdc20 = 0 and Cdh1 = 0; otherwise 0
   inputs: FoxO3 (activates), FoxM1 (activates), CyclinB (activates), pAPC (inhibits), Cdc20 (inhibits), Cdh1 (inhibits)
- UbcH10: level 1 if CyclinA = 0 and CyclinB = 0 and UbcH10 = 0 and Cdh1 = 0 or CyclinA = 0 and CyclinB = 0 and UbcH10 = 1 and Cdc20 = 0 and Cdh1 = 0 or CyclinA = 0 and CyclinB = 0 and UbcH10 = 1 and Cdc20 = 1 or CyclinA = 0 and CyclinB = 1 and UbcH10 = 0 and Cdh1 = 0 or CyclinA = 0 and CyclinB = 1 and UbcH10 = 1 or CyclinA = 1 and UbcH10 = 0 and Cdh1 = 0 or CyclinA = 1 and UbcH10 = 1; otherwise 0
   inputs: CyclinA (activates), CyclinB (activates), UbcH10 (activates), Cdc20 (activates), Cdh1 (inhibits)
- Cdk1: level 1 if Wee1 = 0 and Cdc25C = 1 and CyclinB = 1 and Cdk1 = 0 and CHK1 = 0 or Wee1 = 0 and Cdc25C = 1 and CyclinB = 1 and Cdk1 = 1 or Wee1 = 1 and Cdc25C = 1 and CyclinB = 1 and CHK1 = 0; otherwise 0
   inputs: Wee1 (inhibits), Cdc25C (activates), CyclinB (activates), Cdk1 (activates), CHK1 (inhibits)
- pAPC: level 1 if Plk1 = 0 and CyclinB = 0 and pAPC = 1 and Cdc20 = 1 or Plk1 = 0 and CyclinB = 1 and Cdk1 = 0 and pAPC = 1 and Cdc20 = 1 or Plk1 = 0 and CyclinB = 1 and Cdk1 = 1 and pAPC = 1 or Plk1 = 1 and CyclinB = 0 and pAPC = 1 and Cdc20 = 1 or Plk1 = 1 and CyclinB = 1 and Cdk1 = 0 and pAPC = 1 and Cdc20 = 1 or Plk1 = 1 and CyclinB = 1 and Cdk1 = 1; otherwise 0
   inputs: Plk1 (activates), CyclinB (activates), Cdk1 (activates), pAPC (activates), Cdc20 (activates)
- Cdc20: level 1 if Emi1 = 0 and CyclinA = 0 and CyclinB = 0 and pAPC = 1 and Cdh1 = 0 or Emi1 = 0 and CyclinA = 0 and CyclinB = 1 and Cdk1 = 0 and pAPC = 1 and Cdh1 = 0 or Emi1 = 0 and CyclinA = 0 and CyclinB = 1 and Cdk1 = 1 and pAPC = 1 and Cdh1 = 0 and Mad2 = 0 or Emi1 = 0 and CyclinA = 1 and pAPC = 1 and Cdh1 = 0 and Mad2 = 0; otherwise 0
   inputs: Emi1 (inhibits), CyclinA (inhibits), CyclinB (inhibits), Cdk1 (inhibits), pAPC (activates), Cdh1 (inhibits), Mad2 (inhibits)
- Cdh1: level 1 if Emi1 = 0 and Cdc25A = 0 and CyclinB = 0 or Emi1 = 0 and Cdc25A = 0 and CyclinB = 1 and Cdk1 = 0 or Emi1 = 0 and Cdc25A = 1 and CyclinA = 0 and CyclinB = 0 or Emi1 = 0 and Cdc25A = 1 and CyclinA = 0 and CyclinB = 1 and Cdk1 = 0 or Emi1 = 1 and CyclinA = 0 and CyclinB = 0 or Emi1 = 1 and CyclinA = 0 and CyclinB = 1 and Cdk1 = 0; otherwise 0
   inputs: Emi1 (inhibits), Cdc25A (inhibits), CyclinA (inhibits), CyclinB (inhibits), Cdk1 (inhibits)
- Replication: level 1 if E2F1 = 0 and Pre_RC = 1 and Cdc25A = 1 and CyclinA = 1 and Replication = 1 and f4N_DNA = 0 and CAD = 0 or E2F1 = 1 and CyclinE = 0 and Pre_RC = 1 and Cdc25A = 1 and CyclinA = 1 and Replication = 1 and CAD = 0 or E2F1 = 1 and CyclinE = 1 and Pre_RC = 1 and Cdc25A = 1 and CAD = 0; otherwise 0
   inputs: E2F1 (activates), CyclinE (activates), Pre_RC (activates), Cdc25A (activates), CyclinA (activates), Replication (activates), f4N_DNA (inhibits), CAD (inhibits)
- ATR: level 1 if Replication = 1; otherwise 0
   inputs: Replication (activates)
- CHK1: level 1 if ATR = 1; otherwise 0
   inputs: ATR (activates)
- f4N_DNA: level 1 if Pre_RC = 0 and Replication = 0 and f4N_DNA = 1 and Cytokinesis = 0 and CAD = 0 or Pre_RC = 0 and Replication = 1 and f4N_DNA = 1 and CAD = 0 or Pre_RC = 1 and CyclinA = 0 and Replication = 0 and f4N_DNA = 1 and Cytokinesis = 0 and CAD = 0 or Pre_RC = 1 and CyclinA = 0 and Replication = 1 and f4N_DNA = 1 and CAD = 0 or Pre_RC = 1 and CyclinA = 1 and Replication = 0 and f4N_DNA = 1 and Cytokinesis = 0 and CAD = 0 or Pre_RC = 1 and CyclinA = 1 and Replication = 1 and CAD = 0; otherwise 0
   inputs: Pre_RC (activates), CyclinA (activates), Replication (activates), f4N_DNA (activates), Cytokinesis (inhibits), CAD (inhibits)
- Mad2: level 1 if U_Kinetochores = 1 and A_Kinetochores = 0; otherwise 0
   inputs: U_Kinetochores (activates), A_Kinetochores (inhibits)
- U_Kinetochores: level 1 if CyclinB = 0 and Cdh1 = 0 and f4N_DNA = 1 and U_Kinetochores = 1 and A_Kinetochores = 0 or CyclinB = 1 and Cdk1 = 0 and Cdh1 = 0 and f4N_DNA = 1 and U_Kinetochores = 1 and A_Kinetochores = 0 or CyclinB = 1 and Cdk1 = 1 and Cdh1 = 0 and f4N_DNA = 1 and A_Kinetochores = 0; otherwise 0
   inputs: CyclinB (activates), Cdk1 (activates), Cdh1 (inhibits), f4N_DNA (activates), U_Kinetochores (activates), A_Kinetochores (inhibits)
- A_Kinetochores: level 1 if Src = 0 and pAPC = 0 and Cdh1 = 0 and f4N_DNA = 1 and A_Kinetochores = 1 or Src = 0 and pAPC = 1 and Cdc20 = 0 and Cdh1 = 0 and f4N_DNA = 1 and A_Kinetochores = 1 or Src = 1 and Plk1 = 0 and pAPC = 0 and Cdh1 = 0 and f4N_DNA = 1 and A_Kinetochores = 1 or Src = 1 and Plk1 = 0 and pAPC = 1 and Cdc20 = 0 and Cdh1 = 0 and f4N_DNA = 1 and A_Kinetochores = 1 or Src = 1 and Plk1 = 1 and CyclinB = 0 and pAPC = 0 and Cdh1 = 0 and f4N_DNA = 1 and A_Kinetochores = 1 or Src = 1 and Plk1 = 1 and CyclinB = 0 and pAPC = 1 and Cdc20 = 0 and Cdh1 = 0 and f4N_DNA = 1 and A_Kinetochores = 1 or Src = 1 and Plk1 = 1 and CyclinB = 1 and Cdk1 = 0 and pAPC = 0 and Cdh1 = 0 and f4N_DNA = 1 and A_Kinetochores = 1 or Src = 1 and Plk1 = 1 and CyclinB = 1 and Cdk1 = 0 and pAPC = 1 and Cdc20 = 0 and Cdh1 = 0 and f4N_DNA = 1 and A_Kinetochores = 1 or Src = 1 and Plk1 = 1 and CyclinB = 1 and Cdk1 = 1 and pAPC = 0 and Cdh1 = 0 and f4N_DNA = 1 and U_Kinetochores = 0 and A_Kinetochores = 1 or Src = 1 and Plk1 = 1 and CyclinB = 1 and Cdk1 = 1 and pAPC = 0 and Cdh1 = 0 and f4N_DNA = 1 and U_Kinetochores = 1 or Src = 1 and Plk1 = 1 and CyclinB = 1 and Cdk1 = 1 and pAPC = 1 and Cdc20 = 0 and Cdh1 = 0 and f4N_DNA = 1 and U_Kinetochores = 0 and A_Kinetochores = 1 or Src = 1 and Plk1 = 1 and CyclinB = 1 and Cdk1 = 1 and pAPC = 1 and Cdc20 = 0 and Cdh1 = 0 and f4N_DNA = 1 and U_Kinetochores = 1; otherwise 0
   inputs: Src (activates), Plk1 (activates), CyclinB (activates), Cdk1 (activates), pAPC (inhibits), Cdc20 (inhibits), Cdh1 (inhibits), f4N_DNA (activates), U_Kinetochores (activates), A_Kinetochores (activates)
- Plk1_H: level 1 if FoxO3 = 0 and FoxO1 = 0 and FoxM1 = 1 and Plk1 = 1 and Plk1_H = 1 or FoxO3 = 0 and FoxO1 = 1 and FoxM1 = 1 and Plk1 = 1 or FoxO3 = 1 and FoxM1 = 1 and Plk1 = 1; otherwise 0
   inputs: FoxO3 (activates), FoxO1 (activates), FoxM1 (activates), Plk1 (activates), Plk1_H (activates)
- Ect2: level 1 if Cdh1 = 1 and f4N_DNA = 1 and U_Kinetochores = 0 and A_Kinetochores = 0 and Plk1_H = 1; otherwise 0
   inputs: Cdh1 (activates), f4N_DNA (activates), U_Kinetochores (inhibits), A_Kinetochores (inhibits), Plk1_H (activates)
- Cytokinesis: level 1 if FAK = 1 and Src = 1 and Ect2 = 1; otherwise 0
   inputs: FAK (activates), Src (activates), Ect2 (activates)
- Trail: level 1 if Trail = 1; otherwise 0
   inputs: Trail (activates)
- DR4_5: level 1 if Trail = 1; otherwise 0
   inputs: Trail (activates)
- Casp8: level 1 if DR4_5 = 0 and Casp3 = 1 or DR4_5 = 1; otherwise 0
   inputs: DR4_5 (activates), Casp3 (activates)
- Casp2: level 1 if CyclinB = 0 and Mad2 = 0 and Casp3 = 1 or CyclinB = 0 and Mad2 = 1 and U_Kinetochores = 0 and Casp3 = 1 or CyclinB = 0 and Mad2 = 1 and U_Kinetochores = 1 or CyclinB = 1 and Cdk1 = 0 and Mad2 = 0 and Casp3 = 1 or CyclinB = 1 and Cdk1 = 0 and Mad2 = 1 and U_Kinetochores = 0 and Casp3 = 1 or CyclinB = 1 and Cdk1 = 0 and Mad2 = 1 and U_Kinetochores = 1 or CyclinB = 1 and Cdk1 = 1 and Casp3 = 1; otherwise 0
   inputs: CyclinB (inhibits), Cdk1 (inhibits), Mad2 (activates), U_Kinetochores (activates), Casp3 (activates)
- MCL_1: level 1 if ERK = 0 and AKT_B = 0 and GSK3 = 0 and CyclinB = 0 and Casp2 = 0 and Casp3 = 0 or ERK = 0 and AKT_B = 0 and GSK3 = 0 and CyclinB = 1 and Cdk1 = 0 and Casp2 = 0 and Casp3 = 0 or ERK = 0 and AKT_B = 0 and GSK3 = 0 and CyclinB = 1 and Cdk1 = 1 and U_Kinetochores = 0 and Casp2 = 0 and Casp3 = 0 or ERK = 0 and AKT_B = 1 and GSK3 = 0 and CyclinB = 0 and Casp2 = 0 and Casp3 = 0 or ERK = 0 and AKT_B = 1 and GSK3 = 0 and CyclinB = 1 and Cdk1 = 0 and Casp2 = 0 and Casp3 = 0 or ERK = 0 and AKT_B = 1 and GSK3 = 0 and CyclinB = 1 and Cdk1 = 1 and U_Kinetochores = 0 and Casp2 = 0 and Casp3 = 0 or ERK = 0 and AKT_B = 1 and GSK3 = 1 and E2F1 = 0 and CyclinB = 0 and Casp2 = 0 and Casp3 = 0 or ERK = 0 and AKT_B = 1 and GSK3 = 1 and E2F1 = 0 and CyclinB = 1 and Cdk1 = 0 and Casp2 = 0 and Casp3 = 0 or ERK = 0 and AKT_B = 1 and GSK3 = 1 and E2F1 = 0 and CyclinB = 1 and Cdk1 = 1 and U_Kinetochores = 0 and Casp2 = 0 and Casp3 = 0 or ERK = 1 and AKT_B = 0 and GSK3 = 0 and CyclinB = 0 and Casp2 = 0 and Casp3 = 0 or ERK = 1 and AKT_B = 0 and GSK3 = 0 and CyclinB = 1 and Cdk1 = 0 and Casp2 = 0 and Casp3 = 0 or ERK = 1 and AKT_B = 0 and GSK3 = 0 and CyclinB = 1 and Cdk1 = 1 and U_Kinetochores = 0 and Casp2 = 0 and Casp3 = 0 or ERK = 1 and AKT_B = 1 and CyclinB = 0 and Casp2 = 0 and Casp3 = 0 or ERK = 1 and AKT_B = 1 and CyclinB = 1 and Cdk1 = 0 and Casp2 = 0 and Casp3 = 0 or ERK = 1 and AKT_B = 1 and CyclinB = 1 and Cdk1 = 1 and U_Kinetochores = 0 and Casp2 = 0 and Casp3 = 0; otherwise 0
   inputs: ERK (activates), AKT_B (activates), GSK3 (inhibits), E2F1 (inhibits), CyclinB (inhibits), Cdk1 (inhibits), U_Kinetochores (inhibits), Casp2 (inhibits), Casp3 (inhibits)
- BCLXL: level 1 if SMAD2_3_4 = 0 and Plk1 = 0 and CyclinB = 0 and U_Kinetochores = 0 and BCL2 = 1 and BAD = 0 and Casp3 = 0 or SMAD2_3_4 = 0 and Plk1 = 0 and CyclinB = 0 and U_Kinetochores = 1 and MCL_1 = 1 and BCL2 = 1 and BAD = 0 and Casp3 = 0 or SMAD2_3_4 = 0 and Plk1 = 0 and CyclinB = 1 and Cdk1 = 0 and U_Kinetochores = 0 and BCL2 = 1 and BAD = 0 and Casp3 = 0 or SMAD2_3_4 = 0 and Plk1 = 0 and CyclinB = 1 and Cdk1 = 0 and U_Kinetochores = 1 and MCL_1 = 1 and BCL2 = 1 and BAD = 0 and Casp3 = 0 or SMAD2_3_4 = 0 and Plk1 = 0 and CyclinB = 1 and Cdk1 = 1 and U_Kinetochores = 0 and BCL2 = 1 and BAD = 0 and Casp3 = 0 or SMAD2_3_4 = 0 and Plk1 = 1 and CyclinB = 0 and BCL2 = 1 and BAD = 0 and Casp3 = 0 or SMAD2_3_4 = 0 and Plk1 = 1 and CyclinB = 1 and Cdk1 = 0 and BCL2 = 1 and BAD = 0 and Casp3 = 0 or SMAD2_3_4 = 0 and Plk1 = 1 and CyclinB = 1 and Cdk1 = 1 and U_Kinetochores = 0 and BCL2 = 1 and BAD = 0 and Casp3 = 0 or SMAD2_3_4 = 0 and Plk1 = 1 and CyclinB = 1 and Cdk1 = 1 and U_Kinetochores = 1 and MCL_1 = 1 and BCL2 = 1 and BAD = 0 and Casp3 = 0; otherwise 0
   inputs: SMAD2_3_4 (inhibits), Plk1 (activates), CyclinB (inhibits), Cdk1 (inhibits), U_Kinetochores (inhibits), MCL_1 (activates), BCL2 (activates), BAD (inhibits), Casp3 (inhibits)
- BCL2: level 1 if Plk1 = 0 and U_Kinetochores = 0 and BAD = 0 and BIK = 0 and BIM = 0 and Casp3 = 0 or Plk1 = 0 and U_Kinetochores = 1 and MCL_1 = 1 and BCLXL = 1 and BAD = 0 and BIK = 0 and BIM = 0 and Casp3 = 0 or Plk1 = 1 and CyclinB = 0 and BAD = 0 and BIK = 0 and BIM = 0 and Casp3 = 0 or Plk1 = 1 and CyclinB = 1 and Cdk1 = 0 and BAD = 0 and BIK = 0 and BIM = 0 and Casp3 = 0 or Plk1 = 1 and CyclinB = 1 and Cdk1 = 1 and U_Kinetochores = 0 and BAD = 0 and BIK = 0 and BIM = 0 and Casp3 = 0 or Plk1 = 1 and CyclinB = 1 and Cdk1 = 1 and U_Kinetochores = 1 and MCL_1 = 0 and BCLXL = 1 and BAD = 0 and BIK = 0 and BIM = 0 and Casp3 = 0 or Plk1 = 1 and CyclinB = 1 and Cdk1 = 1 and U_Kinetochores = 1 and MCL_1 = 1 and BAD = 0 and BIK = 0 and BIM = 0 and Casp3 = 0; otherwise 0
   inputs: Plk1 (activates), CyclinB (inhibits), Cdk1 (inhibits), U_Kinetochores (inhibits), MCL_1 (activates), BCLXL (activates), BAD (inhibits), BIK (inhibits), BIM (inhibits), Casp3 (inhibits)
- BAD: level 1 if ERK = 0 and AKT_B = 0 and AKT_H = 0 and S6K = 0 or ERK = 0 and AKT_B = 0 and AKT_H = 0 and S6K = 1 and Casp8 = 0 and Casp3 = 1 or ERK = 0 and AKT_B = 0 and AKT_H = 0 and S6K = 1 and Casp8 = 1 or ERK = 0 and AKT_B = 0 and AKT_H = 1 and Casp8 = 0 and Casp3 = 1 or ERK = 0 and AKT_B = 0 and AKT_H = 1 and Casp8 = 1 or ERK = 0 and AKT_B = 1 and AKT_H = 0 and Casp8 = 0 and Casp3 = 1 or ERK = 0 and AKT_B = 1 and AKT_H = 0 and Casp8 = 1 or ERK = 0 and AKT_B = 1 and AKT_H = 1 and Casp3 = 1 or ERK = 1 and AKT_B = 0 and AKT_H = 0 and Casp8 = 0 and Casp3 = 1 or ERK = 1 and AKT_B = 0 and AKT_H = 0 and Casp8 = 1 or ERK = 1 and AKT_B = 0 and AKT_H = 1 and Casp3 = 1 or ERK = 1 and AKT_B = 1 and AKT_H = 0 and S6K = 0 and Casp8 = 0 and Casp3 = 1 or ERK = 1 and AKT_B = 1 and AKT_H = 0 and S6K = 0 and Casp8 = 1 or ERK = 1 and AKT_B = 1 and AKT_H = 0 and S6K = 1 and Casp3 = 1 or ERK = 1 and AKT_B = 1 and AKT_H = 1 and Casp3 = 1; otherwise 0
   inputs: ERK (inhibits), AKT_B (inhibits), AKT_H (inhibits), S6K (inhibits), Casp8 (activates), Casp3 (activates)
- BIK: level 1 if AKT_H = 0 and MCL_1 = 0 and BCLXL = 0 and BCL2 = 0 or AKT_H = 1 and SMAD2_3_4 = 1 and MCL_1 = 0 and BCLXL = 0 and BCL2 = 0; otherwise 0
   inputs: AKT_H (inhibits), SMAD2_3_4 (activates), MCL_1 (inhibits), BCLXL (inhibits), BCL2 (inhibits)
- BIM: level 1 if ERK = 0 and FoxO3 = 1 and GSK3 = 0 and NfkB = 0 and Runx1 = 1 and MCL_1 = 0 or ERK = 0 and FoxO3 = 1 and GSK3 = 0 and NfkB = 0 and Runx1 = 1 and MCL_1 = 1 and BCLXL = 0 or ERK = 0 and FoxO3 = 1 and GSK3 = 0 and NfkB = 0 and Runx1 = 1 and MCL_1 = 1 and BCLXL = 1 and BCL2 = 0 or ERK = 0 and FoxO3 = 1 and GSK3 = 1 and NfkB = 0 and Runx1 = 0 and MCL_1 = 0 and BCLXL = 0 and BCL2 = 0 or ERK = 0 and FoxO3 = 1 and GSK3 = 1 and NfkB = 0 and Runx1 = 1 and MCL_1 = 0 or ERK = 0 and FoxO3 = 1 and GSK3 = 1 and NfkB = 0 and Runx1 = 1 and MCL_1 = 1 and BCLXL = 0 or ERK = 0 and FoxO3 = 1 and GSK3 = 1 and NfkB = 0 and Runx1 = 1 and MCL_1 = 1 and BCLXL = 1 and BCL2 = 0 or ERK = 0 and FoxO3 = 1 and GSK3 = 1 and NfkB = 1 and MCL_1 = 0 and BCLXL = 0 and BCL2 = 0; otherwise 0
   inputs: ERK (inhibits), FoxO3 (activates), GSK3 (activates), NfkB (inhibits), Runx1 (activates), MCL_1 (inhibits), BCLXL (inhibits), BCL2 (inhibits)
- BID: level 1 if Casp8 = 0 and Casp2 = 1 and MCL_1 = 0 and BCLXL = 0 and BCL2 = 0 or Casp8 = 1; otherwise 0
   inputs: Casp8 (activates), Casp2 (activates), MCL_1 (inhibits), BCLXL (inhibits), BCL2 (inhibits)
- BAK: level 1 if MCL_1 = 0 and BCLXL = 0 and BIK = 0 and BIM = 0 and BID = 1 or MCL_1 = 0 and BCLXL = 0 and BIK = 0 and BIM = 1 or MCL_1 = 0 and BCLXL = 0 and BIK = 1 or MCL_1 = 0 and BCLXL = 1 and BID = 1 or MCL_1 = 1 and BCLXL = 0 and BID = 1 or MCL_1 = 1 and BCLXL = 1 and BCL2 = 0 and BID = 1 or MCL_1 = 1 and BCLXL = 1 and BCL2 = 1 and BIK = 0 and BIM = 1 and BID = 1 or MCL_1 = 1 and BCLXL = 1 and BCL2 = 1 and BIK = 1 and BID = 1; otherwise 0
   inputs: MCL_1 (inhibits), BCLXL (inhibits), BCL2 (inhibits), BIK (activates), BIM (activates), BID (activates)
- BAX: level 1 if MCL_1 = 0 and BCLXL = 0 and BCL2 = 0 and BIK = 0 and BIM = 0 and BID = 1 or MCL_1 = 0 and BCLXL = 0 and BCL2 = 0 and BIK = 0 and BIM = 1 or MCL_1 = 0 and BCLXL = 0 and BCL2 = 0 and BIK = 1 or MCL_1 = 0 and BCLXL = 0 and BCL2 = 1 and BIM = 1 or MCL_1 = 0 and BCLXL = 1 and BIM = 1 or MCL_1 = 1 and BCLXL = 0 and BCL2 = 0 and BIK = 0 and BIM = 0 and BID = 1 or MCL_1 = 1 and BCLXL = 0 and BCL2 = 0 and BIK = 0 and BIM = 1 or MCL_1 = 1 and BCLXL = 0 and BCL2 = 0 and BIK = 1 or MCL_1 = 1 and BCLXL = 0 and BCL2 = 1 and BIM = 1 or MCL_1 = 1 and BCLXL = 1 and BCL2 = 0 and BIM = 1 or MCL_1 = 1 and BCLXL = 1 and BCL2 = 1 and BIK = 0 and BIM = 1 and BID = 1 or MCL_1 = 1 and BCLXL = 1 and BCL2 = 1 and BIK = 1 and BIM = 1; otherwise 0
   inputs: MCL_1 (inhibits), BCLXL (inhibits), BCL2 (inhibits), BIK (activates), BIM (activates), BID (activates)
- Cyto_C: level 1 if BAK = 0 and BAX = 1 or BAK = 1; otherwise 0
   inputs: BAK (activates), BAX (activates)
- SMAC: level 1 if BAK = 0 and BAX = 1 or BAK = 1; otherwise 0
   inputs: BAK (activates), BAX (activates)
- IAPs: level 1 if AKT_H = 0 and SMAC = 0 or AKT_H = 1; otherwise 0
   inputs: AKT_H (activates), SMAC (inhibits)
- Casp9: level 1 if Cyto_C = 0 and Casp3 = 1 or Cyto_C = 1 and IAPs = 0 or Cyto_C = 1 and IAPs = 1 and Casp3 = 1; otherwise 0
   inputs: Cyto_C (activates), IAPs (inhibits), Casp3 (activates)
- Casp3: level 1 if Casp8 = 0 and IAPs = 0 and Casp9 = 0 and Casp3 = 1 or Casp8 = 0 and IAPs = 0 and Casp9 = 1 or Casp8 = 0 and IAPs = 1 and Casp9 = 1 and Casp3 = 1 or Casp8 = 1 and IAPs = 0 or Casp8 = 1 and IAPs = 1 and Casp9 = 0 and Casp3 = 1 or Casp8 = 1 and IAPs = 1 and Casp9 = 1; otherwise 0
   inputs: Casp8 (activates), IAPs (inhibits), Casp9 (activates), Casp3 (activates)
- CAD: level 1 if Casp9 = 1 and Casp3 = 1; otherwise 0
   inputs: Casp9 (activates), Casp3 (activates)